Reaction: ATP:L-selenomethione S-adenosyltransferase
KEGG reaction R04771

[Equation]
ATP + L-Selenomethionine + H2O <=> Orthophosphate + Diphosphate + Se-Adenosylselenomethionine

[Compounds]
  H2O (C00001, H2O)
  ATP (C00002, C10H16N5O13P3)
  Orthophosphate (C00009, H3PO4)
  Diphosphate (C00013, H4P2O7)
  L-Selenomethionine (C05335, C5H11NO2Se)
  Se-Adenosylselenomethionine (C05691, C15H23N6O5Se)

[Substrate-product pairs]
  L-Selenomethionine / Se-Adenosylselenomethionine (RC01211)

[Enzymes]
  methionine adenosyltransferase (EC 2.5.1.6)

[Orthologs]
  S-adenosylmethionine synthetase (metK, MAT, K00789): human MAT2B, MAT1A, MAT2A; budding yeast SAM2, SAM1; Arabidopsis SAM1, MAT3, MTO3, SAM-2; E. coli metK

[Comment]
  possibly intermediate (triphosphate, see)

[Cross-references]
  RHEA: 31214
